Text mining of the figure suggests these Homo sapiens genes: PARP2, ATM, THBS1, CASP8, BID, CASP3, BAX, CASP9

Caption: The apoptosis signaling pathway and P53 signaling pathway in the renal tubular epithelial cells under high glucose conditions. Purple represents proteins with lower levels of acetylation, red represents proteins with higher levels of acetylation, and yellow represents proteins with no significant difference in acetylation levels.
Paper: Lysine Acetylation in the Proteome of Renal Tubular Epithelial Cells in Diabetic Nephropathy. Jiayi Wan, et al. Front Genet. 2021;12:767135. PMC8657754, F7
Pathway figure: Lysine Acetylation in the Proteome of Renal Tubular Epithelial Cells in Diabetic Nephropathy
